Organism: Homo sapiens

Steps, following the curated links (steps without a link are placed after those that make their inputs):

Step 1. p-EPHs bind VAV2,3
Inputs: p-EPH:ephrin oligomers:SRC,FYN,YES1,LYN [plasma membrane] + VAV2,VAV3 [cytosol]
Outputs: EFNAs/EFNBs:p-EPHAs/p-EPHBs:SFKs:VAV2,VAV3 [plasma membrane]
The alternate method required for the initial EPH receptor:ephrin (EPH:EFN) adhesion into repulsion is by RAC-dependent endocytosis, an atypical endocytic mechanism by which the EPH:EFN complex and surrounding plasma membrane are internalized into one cell. Proto-oncogene vavs (VAVs) provide a molecular link between activated EPHs and RAC-dependent endocytosis. Upon the activation of EPH receptor, VAV proteins are recruited to the intracellular domain of EPHs and become transiently activated. Cowan et al. showed that VAV2 interacts with either EPHA4 or EPHB2, indicating that VAV can bind to either EPHA or EPHB subclass receptors. Autophosphorylated juxta-membrane tyrosines (Y596 and Y602 of human EPHA4) provide docking sites for VAV proteins (Cowan et al. 2007).
Where:
  p-EPH:ephrin oligomers:SRC,FYN,YES1,LYN = complex of SRC,FYN,YES,LYN, p-EPH:ephrin oligomers
  SRC,FYN,YES,LYN = any of Fyn, SRC-1, YES1, LYN
  p-EPH:ephrin oligomers = any of p-EPHA:EFNA oligomers, p-EPHB:EFNB oligomers
  VAV2,VAV3 = any of VAV2, VAV3
  EFNAs/EFNBs:p-EPHAs/p-EPHBs:SFKs:VAV2,VAV3 = complex of p-EPH:ephrin oligomers:SRC,FYN,YES1,LYN, VAV2,VAV3
PMID: 15848800
Followed by: step 2

Step 2. SFKs phosphorylate VAV2,3
Inputs: EFNAs/EFNBs:p-EPHAs/p-EPHBs:SFKs:VAV2,VAV3 [plasma membrane] + ATP [cytosol]
Outputs: ADP [cytosol] + EFNAs/EFNBs:p-EPHAs/p-EPHBs:SFKs:p-VAV2,VAV3 [plasma membrane]
Catalysed by: EFNAs/EFNBs:p-EPHAs/p-EPHBs:SFKs:VAV2,VAV3 [plasma membrane], protein tyrosine kinase activity (active unit: SRC,FYN,YES,LYN) (EC 2.7.10.2)
Upon ephrin (EFN)-mediated stimulation, proto-oncogene vav (VAV) is transiently tyrosine phosphorylated and activated in neurons, possibly by Src family kinases (SFKs). VAV2 and VAV3 are phosphorylated on Y172 and Y173 respectively in the acidic domain and this phosphorylation disrupts the inhibitory interaction of the acidic domain with the DH domain (Cowan et al. 2005, Marignani & Carpenter 2001).
Where:
  EFNAs/EFNBs:p-EPHAs/p-EPHBs:SFKs:p-VAV2,VAV3 = complex of p-EPH:ephrin oligomers:SRC,FYN,YES1,LYN, p-Y172-VAV2,p-Y173-VAV3
  p-Y172-VAV2,p-Y173-VAV3 = any of p-Y172-VAV2, p-Y173-VAV3
  p-Y172-VAV2: with O4'-phospho-L-tyrosine at 172
  p-Y173-VAV3: with O4'-phospho-L-tyrosine at 173
PMID: 15848800, 11448999
Followed by: step 3

Step 3. VAV exchanges GTP for GDP on RAC1, activating it
Inputs: GTP [cytosol] + RAC1:GDP [cytosol]
Outputs: RAC1:GTP [plasma membrane] + GDP [cytosol]
Catalysed by: EFNAs/EFNBs:p-EPHAs/p-EPHBs:SFKs:p-VAV2,VAV3 [plasma membrane], guanyl-nucleotide exchange factor activity
Activated proto-oncogene vav (VAV) act as guanine nucleotide exchange factors (GEFs) for RAC1, catalysing the exchange of bound GDP for GTP. Endocytosis of large EPH:EFN complexes is dependent on RAC1-regulated actin polymerization. RAC1 signaling is positively linked to EPH:EFN internalization but the exact link to clathrin endocytosis machinery remains unclear. Inhibiting RAC1 signalling and Arp2/3-driven actin polymerization in EPH receptor-expressing cells completely blocks both endocytosis of EPH:EFN complexes and cell retraction (Marston et al. 2003). In response to repulsive guidance molecules, the function of RAC1 changes from promoting actin polymerization associated with axon growth to driving endocytosis of the plasma membrane, resulting in growth cone collapse (Jurney et al. 2002).
Where:
  RAC1:GDP = complex of GDP, RAC1
  RAC1:GTP = complex of GTP, RAC1
PMID: 12122063, 12973357

Step 4. EPHA binds TIAM1
Inputs: Tiam1 [cytosol] + EFNAs:p-EPHAs:SFKs [plasma membrane]
Outputs: EFNAs:p-EPHAs:SFKs:TIAM1 [plasma membrane]
T-lymphoma invasion and metastasis-inducing protein 1 (TIAM1) is a GEF exhibiting highest specificity for RAC1 and is critically involved in EPH/ephrin (EFN)-mediated neurite outgrowth and dendritic spine development (Tanaka et al. 2004, Tolias et al. 2007). TIAM1 has a role in regulating the endocytosis of EPHA receptors, by regulating the RAC1 signaling downstream of the EPHA8 receptor. Yoo and his colleagues found that TIAM1, a RAC-specific guanine nucleotide exchange factor, co-immunoprecipitates with EPHA8 in response to EFNA5 stimulation. TIAM1 associates with EPHA8 in the juxtamembrane (JM) region. Deletion of the JM region or down-regulation of TIAM1 expression compromises EPHA8:EFNA5 endocytosis (Yoo et al. 2010).
Where:
  EFNAs:p-EPHAs:SFKs = complex of SRC,FYN,YES,LYN, p-EPHA:EFNA oligomers
  EFNAs:p-EPHAs:SFKs:TIAM1 = complex of Tiam1, EFNAs:p-EPHAs:SFKs
PMID: 17440041, 14988728, 20496116
Followed by: step 5

Step 5. TIAM1 exchanges GTP for GDP on RAC1, activating it
Inputs: GTP [cytosol] + RAC1:GDP [cytosol]
Outputs: RAC1:GTP [plasma membrane] + GDP [cytosol]
Catalysed by: EFNAs:p-EPHAs:SFKs:TIAM1 [plasma membrane], guanyl-nucleotide exchange factor activity
Activation of EPH receptors triggers the local activation of T-lymphoma invasion and metastasis-inducing protein 1 (TIAM1) and this in turn activates RAC1 (Yoo et al. 2010). RAC1 signaling is positively linked to EPH:ephrin (EFN) internalization but the exact link to clathrin endocytosis machinery remains unclear. TIAM1 co-localizes with the ARP2/3 complex at sites of actin polymerization. RAC1 activated by TIAM1 then subsequently activates the ARP2/3 complex proteins leading to actin polymerization (Ten Klooster et al. 2006).
PMID: 16599904, 14988728, 20496116

Step 6. MMP2,9 cleave EPHB
Inputs: EPHBs:EFNBs [plasma membrane]
Outputs: EPHB N-terminal fragments [extracellular region] + EPHB CTF [plasma membrane] + EFNBs [plasma membrane]
Catalysed by: MMP2, MMP9 [extracellular region], serine-type endopeptidase activity (active unit: MMP2, MMP9) (EC 3.4.21.-)
Alternatively, the EPH:ephrin (EPH:EFN) interaction can be broken by proteolytic cleavage of the EPH receptors by matrix metalloproteinases (MMPs) and gamma-secretase. Ethell and his group showed that the EPHB2 receptor is cleaved by the secreted MMPs MMP-2 and MMP-9, and this cleavage is induced by EFNB:EPHB receptor interaction. EPHB2 receptor is initially cleaved within the fibronectin (FN) type III domain or between residues 543 and 544 (mouse EPHB2) at the cell surface by MMPs to produce a long fragment that is released to the extracellular space and a membrane bound C-terminal fragment (Ethell et al. 2007, Litterst et al. 2007).
Where:
  EPHBs:EFNBs = complex of EPHBs, EFNBs
  EPHBs = any of EPHB1, EPHB2, EPHB3, EPHB4, EPHB6
  EFNBs = any of EFNB1, EFNB2, EFNB3
  EPHB N-terminal fragments = any of EPHB1 (18-?), EPHB2 (19-?), EPHB3 (34-?), EPHB4 (16-?), EPHB6 (32-?)
  EPHB CTF = any of EPHB1 (?-984), EPHB2 (?-1055), EPHB3 (?-998), EPHB4 (?-987), EPHB6 (?-1021)
  MMP2, MMP9 = any of MMP9(107-707), MMP2(110-660)
PMID: 17428795, 18713744
Followed by: step 7

Step 7. gamma-secretase cleaves EPHB2
Inputs: EPHB CTF [plasma membrane]
Outputs: EPHB CTF1 [plasma membrane] + EPHB CTF2 [cytosol]
Catalysed by: gamma-secretase complex [plasma membrane], endopeptidase activity
EPHB2-C-terminal fragment1 (CTF1) is subsequently cleaved within the transmembrane domain between residues 569 and 570 (mouse EPHB2) by gamma-secretase to release a shorter cytosolic fragment containing 425 C-terminal amino acids. The EPHB2 cleavage products EPHB2-CTF1 and EPHB2-CTF2 may enhance the duration of full length EPHB2 phosphorylation. These fragments lack the ephrin (EFN)-binding domain, but retain the entire cytoplasmic portion of the receptor, and may sequester phosphatases from full-length EPHB2 receptor, thus preventing its dephosphorylation (Litterst et al. 2007).
Where:
  EPHB CTF1 = any of EPHB1 (?-?), EPHB2 (?-?), EPHB3 (?-?), EPHB4 (?-?), EPHB6 (?-?)
  EPHB CTF2 = any of EPHB1 (?-984), EPHB2 (?-1055), EPHB3 (?-998), EPHB4 (?-987), EPHB6 (?-1021)
  gamma-secretase complex = complex of NCSTN, APH-1, PSEN, PSENEN
  APH-1 = any of APH1B, APH1A
  PSEN = any of PSEN2, PS1
  PSEN2 = complex of PSEN2(298-448), PSEN2(1-297)
  PS1 = complex of PSEN1(299-467), PSEN1(1-298)
PMID: 17428795, 18713744, 16511561

Step 8. ADAM10 cleaves EFNAs
Inputs: EPHAs:EFNAs:ADAM10 [plasma membrane]
Outputs: EFNA N-terminal fragments [extracellular region] + EPHAs [plasma membrane] + EFNA C-terminal fragments [plasma membrane] + ADAM10 [plasma membrane]
Catalysed by: EPHAs:EFNAs:ADAM10 [plasma membrane], metallopeptidase activity (active unit: ADAM10)
After the initial adhesion, the EPH- and ephrin (EFN)-bearing cells break away due to a repulsive response. Repulsive signaling outcomes that promote cell-cell disengagement involve removal of the cell surface EPH:EFN complexes rather than dissociation of the bound proteins (Litterst et al. 2007). Removal of EPH:EFN complexes is mediated by a mechanism involving a metalloprotease enzyme bound to EFN or EPH receptors, which is activated after a time delay to cleave EFN or EPH. Through this mechanism, the mechanical adhesion between EFN and EPH on different cell surfaces is broken, resulting in the two cells moving apart. ADAMs (a disintegrin and a metalloprotease) are proteases responsible for the regulated ectodomain shedding of protein receptors like TGF-alpha, TNF-alpha, and the notch ligand Delta, a process that is critical to their signaling function. Similarly, EFNAs have been identified as substrates for membrane-bound ADAM10/Kuzbanian/KUZ. Flanagan and colleagues showed that ADAM10 is constitutively associated with EFNA2, and mediates the cleavage of EFNA2 ectodomain upon EPHA3:EFNA2 complex formation . This EFN cleavage mechanism was proposed to occur in cis (where both the proteinase and its substrate are within the same cell membrane) (Hattori et al. 2000). Janes et al. show the alternate model to that of the Flangan group. They showed that ADAM10 constitutively associates with the EPHA3 receptor, rather than EFNA and cleaves EFNA5 from its membrane tether only in trans (where the proteinase and its substrate are on opposing cell membrane) (Janes et al. 2005). In both models, EFN is cleaved from the membrane by ADAM10 only after the interaction of EFN with EPH receptors.
Where:
  EPHAs:EFNAs:ADAM10 = complex of EPHAs, EFNAs:ADAM10
  EPHAs = any of EPHA10, EphA2, EPHA3, EPHA4, EPHA5, EPHA6, EPHA7, EPHA8, EphA1
  EFNAs:ADAM10 = complex of EFNAs, ADAM10
  EFNAs = any of EFNA1, EFNA2, EFNA3, EFNA4, EFNA5(21-203)
  EFNA N-terminal fragments = any of Ephrin-A1 (EFNA1)(19--1), Ephrin-A2 (EFNA2)(25--1), Ephrin-A3 (EFNA3)(23--1), Ephrin-A4 (EFNA4)(26--1), Ephrin-A5 (EFNA5)
  EFNA C-terminal fragments = any of Ephrin-A1 (EFNA1)(1-182), Ephrin-A2 (EFNA2)(1-188), Ephrin-A3 (EFNA3)(1-214), Ephrin-A4 (EFNA4)(1-170), EFNA5(1-203)
PMID: 17428795, 10958785, 16239146

Step 9. Clathrin internalises EPH:EFN complexes
Inputs: AP-2 Complex [cytosol] + DNM1 [plasma membrane] + f-actin [plasma membrane] + EPHBs:EFNBs [plasma membrane] + Clathrin [plasma membrane]
Outputs: EPHB:EFNB:F-actin:AP-2:Clathrrin:Dynamin [plasma membrane]
During endocytosis the EPH-ephrin (EFN) intact complex and, possibly, associated cytoplasmic proteins, together with the surrounding plasma membrane, can be internalized into the EPH- or EFN-expressing cell. The clathrin pathway has been linked to EFNB endocytosis. C-terminal portion of EFNB1 encodes a putative endocytosis signal, a sequence that is recognized by the clathrin-associated adapter proteins required for loading molecules into clathrin-coated pits and vesicles. Treatment of cells expressing GFP-tagged EFNB1 with soluble, recombinant EPHB1/Fc fusion protein were internalized and observed in clathrin-coated vesicles. Internalized EFNB1 co-localizes with EEA1, an endosomal marker. EFNB1 internalization is inhibited by a dominant-negative dynamin mutant and potassium depletion. These results suggest that classical, clathrin-dependent endocytosis is responsible for EFNB internalization. (Parker at al. 2004).
Where:
  AP-2 Complex = complex of AP2S1, Adaptor protein complex 2 (AP-2) large adaptins, AP2M1, AP2B1
  Adaptor protein complex 2 (AP-2) large adaptins = any of AP2A2(1-939), AP2A1
  Clathrin = complex of Clathrin light chains, Clathrin heavy chain
  Clathrin light chains = any of CLTA, CLTB
  Clathrin heavy chain = any of CLTCL1, CLTC
  EPHB:EFNB:F-actin:AP-2:Clathrrin:Dynamin = complex of AP-2 Complex, DNM1, f-actin, EPHBs:EFNBs, Clathrin
PMID: 15351694

Participating genes (49): ADAM10, AP2A1, AP2A2, AP2B1, AP2M1, AP2S1, APH1A, APH1B, CLTA, CLTB, CLTC, CLTCL1, DNM1, EFNA1, EFNA2, EFNA3, EFNA4, EFNA5, EFNB1, EFNB2, EFNB3, EPHA1, EPHA10, EPHA2, EPHA3, EPHA4, EPHA5, EPHA6, EPHA7, EPHA8, EPHB1, EPHB2, EPHB3, EPHB4, EPHB6, FYN, LYN, MMP2, MMP9, NCSTN, PSEN1, PSEN2, PSENEN, RAC1, SRC, TIAM1, VAV2, VAV3, YES1

These steps make up the pathway: EPH-ephrin mediated repulsion of cells
Reactome R-HSA-3928665

Parent pathway: EPH-Ephrin signaling

Despite high-affinity multimeric interaction between EPHs and ephrins (EFNs), the cellular response to EPH-EFN engagement is usually repulsion between the two cells and signal termination. These repulsive responses induce an EPH receptor-expressing cell to retract from an ephrin-expressing cell after establishing initial contact. The repulsive responses mediated by EPH receptors in the growth cone at the leading edge of extending axons and in axonal collateral branches contribute to the formation of selective neuronal connections. It is unclear how high affinity trans-cellular interactions between EPHs and ephrins are broken to convert adhesion into repulsion. Two possible mechanisms have been proposed for the repulsion of EPH-EFN bearing cells: the first one involves regulated cleavage of ephrin ligands or EPH receptors by transmembrane proteases following cell-cell contact, while the second one is rapid endocytosis of whole EPH:EFN complexes during the retraction of the interacting cells or neuronal growth cones (Egea & Klein 2007, Janes et al. 2005). RAC also plays an essential role during growth cone collapse by promoting actin polymerization that drives membrane internalization by endocytosis (Marston et al. 2003).
PMID: 10958785, 18713744, 17420126, 16239146, 12973357